Organism: Methanocorpusculum labreanum (strain ATCC 43576 / DSM 4855 / Z)

Member: Diphthine synthase, gene dphB (Mlab_0386), UniProt A2SQF6, EC 2.1.1.98
  2-[(3S)-amino-3-carboxypropyl]-L-histidyl-[translation elongation factor 2] + 3 S-adenosyl-L-methionine = diphthine-[translation elongation factor 2] + 3 S-adenosyl-L-homocysteine + 3 H(+) [RHEA:36415]
  Function: S-adenosyl-L-methionine-dependent methyltransferase that catalyzes the trimethylation of the amino group of the modified target histidine residue in translation elongation factor 2 (EF-2), to form an intermediate called diphthine. The three successive methylation reactions represent the second step of diphthamide biosynthesis.
  Evidence for the pathway: by sequence model

Pathway: peptidyl-diphthamide biosynthesis (protein modification) in Methanocorpusculum labreanum (strain ATCC 43576 / DSM 4855 / Z).
